Pathway figure: Glioprotective mechanisms of melatonin in cultured cortical astrocytes from adult Wistar rats
Paper: Melatonin Modulates Astrocyte Inflammatory Response and Nrf2/SIRT1 Signaling Pathways in Adult Rat Cortical Cultures. Ester Rezena, et al. Biomedicines. 2025 Dec;13(12). PMC12730976, F7

Caption: Potential glioprotective mechanisms of melatonin in cultured cortical astrocytes from adult Wistar rats. Melatonin may trigger a coordinated cytoprotective response through activation of the Nrf2 and SIRT1 pathways. Nuclear translocation of Nrf2 can subsequently suppress the NFκB pathway, reducing the expression of pro-inflammatory enzymes COX-2 and iNOS, while increasing IL-6 and IL-10 levels. Upregulation of SIRT1 expression may further reinforce the anti-inflammatory and antioxidant responses. In addition, the transcriptional profile induced by melatonin suggests a regulatory mechanism that prevents excessive cellular activation and maintains astroglial homeostasis. Created in BioRender. Bobermin, L. (2025) https://BioRender.com/c5ez3rq (accessed on 29 November 2025)
